# vermelone:NADP+ delta5-oxidoreductase
KEGG reaction R03322

Equation:
Vermelone + NADP+ <=> 1,3,8-Naphthalenertriol + NADPH + H+

Compounds:
- NADPH (C00005, C21H30N7O17P3)
- NADP+ (C00006, C21H29N7O17P3)
- H+ (C00080, H)
- 1,3,8-Naphthalenertriol (C01173, C10H8O3)
- Vermelone (C01624, C10H10O3)

Substrate-product pairs:
- NADPH / NADP+ (RC00001)
- 1,3,8-Naphthalenertriol / Vermelone (RC00802)

Enzymes:
- tetrahydroxynaphthalene reductase (EC 1.1.1.252)
